Curated chemical-gene interactions, Comparative Toxicogenomics Database
Organism: Homo sapiens

Interactions in context:
- [the compound co-treated with Manganese co-treated with Magnesium] promotes the reaction [INS protein results in increased phosphorylation of and results in increased activity of INSR protein] (PMID 2542339)
- [the compound co-treated with Manganese co-treated with Magnesium] promotes the reaction [INS protein results in increased phosphorylation of and results in increased activity of INSR protein modified form] (PMID 2542339)

Compound: Polylysine (MeSH D011107)
